Organism: Bos taurus
Type: enzyme
General function: Energy production and conversion

Associated metabolites:
Heme

Protein: Cytochrome b (gene cytb, UniProt Q5PY66, BMDBP01483)